Automatic matches of the figure's words to Mus musculus gene names (unchecked): Lrp5, Lrp6, Gsk3b, Sox17

Caption: (A) In normal cells, Sox17 protein binds to β-Cat which is an essential factor in the Wnt signaling pathway, and in turn inhibits the transcription activity of the β-Cat/TCF complex which normally induces Wnt-dependent gene expression. (B) In various cancer cells, the expression of Sox17 is downregulated by methylation of its promoter, and the β-Cat/TCF complex induces expression of Wnt-dependent genes. Regulatory factors for increased methylation in the Sox17 gene promoter are not identified. LRP, lipoprotein receptor-related protein; Wnt, Wingless-related integration site; GSK3-β, glycogen synthetase 3β; β-Cat, β-catenin; Sox, Sry-related high mobility group box; TCF, T-cell factor.
Paper: Sry-related High Mobility Group Box 17 Functions as a Tumor Suppressor by Antagonizing the Wingless-related Integration Site Pathway. Maha Anani, et al. J Cancer Prev. 2020 Dec 30;25(4):204-212. PMC7783240, Figure 1
Pathway figure: Sry-related High Mobility Group Box 17 Functions as a Tumor Suppressor by Antagonizing the Wingless-related Integration Site Pathway
